# HMGCR
Organism: Homo sapiens

Complexes listed under this subunit:
1. HMGCR x4 [PDB; PDB:1hw8, PDB:1hwi, PDB:1dqa, PDB:3cct, PDB:1hwl, PDB:2q6b, PDB:3ccw, PDB:3cd0]